Relations of Homo sapiens ATP5F1E in Recon X, through Pathway Commons
The pairs below are inferred automatically from reactions and complexes. Any citations are for those, not for the pair itself.

ATP5F1E catalyses a step that follows the step catalysed by AK2 [PMID 195572, 8843353, 9434148, 11485571, 11959398, 12110673 and 1 more]; AK3 [PMID 11485571, 11959398, 12110673, 15528193]; NME4 [PMID 9098850, 9099850, 11959398, 12110673, 15528193].
ATP5F1E catalyses a step that precedes the step catalysed by NME4 [PMID 9098850, 9099850, 11959398, 12110673, 15528193].
ATP5F1E controls consumption of ADP [PMID 11959398, 12110673, 15528193]; hydrogenphosphate [PMID 11959398, 12110673, 15528193].
ATP5F1E controls production of ATP(4-) [PMID 11959398, 12110673, 15528193].
ATP5F1E is in a complex with ATP5F1A [PMID 12110673, 14681455, 25938092, 26297831]; ATP5F1B [PMID 12110673, 14681455, 25938092, 26297831]; ATP5F1C [PMID 12110673, 14681455, 25938092, 26297831]; ATP5F1D [PMID 12110673, 14681455, 25938092, 26297831]; ATP5MC1 [PMID 12110673, 14681455, 25938092, 26297831]; ATP5ME [PMID 12110673, 14681455, 25938092, 26297831]; ATP5MF [PMID 12110673, 14681455, 25938092, 26297831]; ATP5MG [PMID 12110673, 14681455, 25938092, 26297831]; ATP5PB [PMID 12110673, 14681455, 25938092, 26297831]; ATP5PD [PMID 12110673, 14681455, 25938092, 26297831]; ATP5PF [PMID 12110673, 14681455, 25938092, 26297831]; NSF.